Suppressor of cytokine signaling 3 (gene SOCS3, UniProt Q9BEG9, BMDBP02595)

Organism: Bos taurus
Type: enzyme
General function: Involved in intracellular signaling cascade
Specific function: SOCS family proteins form part of a classical negative feedback system that regulates cytokine signal transduction. SOCS3 is involved in negative regulation of cytokines that signal through the JAK/STAT pathway. Inhibits cytokine signal transduction by binding to tyrosine kinase receptors including gp130, LIF, erythropoietin, insulin and leptin receptors. Inhibits JAK2 kinase activity. Suppresses fetal liver erythropoiesis. Regulates onset and maintenance of allergic responses mediated by T-helper type 2 cells. Regulates IL-6 signaling in vivo. Probable substrate recognition component of a SCF-like ECS (Elongin BC-CUL2/5-SOCS-box protein) E3 ubiquitin-protein ligase complex which mediates the ubiquitination and subsequent proteasomal degradation of target proteins. Seems to recognize IL6ST (By similarity).

Associated metabolites
L-Tyrosine

Pathways
Protein modification; Protein ubiquitination